NCKAP1 (NCK-associated protein 1)
Signalling relations curated in SPIKE. Organism: Homo sapiens.

- Interacts with: RAC1 [PMID 9148763]; WASF1 [PMID 12181570]; WASF2 (IP) [PMID 15048123]; ABI1 (Y2H) [PMID 11418237, 15048123, 17145710]; GAS7 [PMID 16055720]; YWHAZ (Y2H) [PMID 17145710, 17353931]; YWHAG (Y2H) [PMID 17145710]; YWHAB (Y2H) [PMID 15324660, 17145710, 17353931]; CYFIP2 [PMID 15048123]